EC 5.3.4.1: protein disulfide-isomerase (BRENDA) (part 4 of 20)
Reaction: catalyses the rearrangement of -S-S- bonds in proteins

Natural substrates and products (continued):
- the PDI protein is necessary for Chlamydia attachment, but the bacteria apparently do not bind directly to cell-associated PDI, suggesting that Chlamydia attaches to a host protein(s) associated with PDI. PDI enzymatic activity is necessary for bacterial entry but not for attachment, cell surface PDI-mediated reduction triggers Chlamydia entry into cells, molecular mechanism, overview; Cricetulus griseus, Homo sapiens [Abromaitis 2009]
- the cotyledon-specific chloroplast biogenesis factor CYO1 is a protein disulfide isomerase and has a chaperone-like activity required for thylakoid biogenesis in cotyledons, mutation of Cyo1 affects the photosynthesis in cotyledons, overview; Arabidopsis thaliana [Shimada 2007]
- the enzyme acts as a thyroid-hormone binding protein; eukaryota [Noiva 1994]
- the enzyme assists protein folding in malaria parasites; Plasmodium falciparum, Plasmodium berghei, Plasmodium vivax, Plasmodium knowlesi, Plasmodium yoelii, Plasmodium berghei ANKA, Plasmodium knowlesi H, Plasmodium vivax Sal1 [Mahajan 2006]
- the enzyme catalyzes disulfide formation and isomerization and acts as a chaperone inhibiting aggregation, enzyme assists in the system of chaperones and folding catalysts to ensure proper connection of disulfides and protein folding without improper interactions; Escherichia coli [Wilkinson 2004]
- the enzyme has a single E2-binding site; Homo sapiens, Homo sapiens ATCC 6706839 [Fu 2011]
- the enzyme has an essential role that is distinct from its function in formation of native disulphides; Saccharomyces cerevisiae [Freeman 1994]
- the enzyme has three catalytic activities including thiol-disulfide oxireductase, disulfide isomerase, and redox-dependent chaperone; Homo sapiens [Ali Khan 2014]
- the enzyme is an essential catalyst of disulfide formation with two cysteines in the active site facilitating thiol-disulfide exchange; Saccharomyces cerevisiae [Wilkinson 2005]
- the enzyme is involved in correct disulfide bond formation in secretory proteins as a key step in endoplasmic reticulum quality control, ERp57 works in conjunction with the endoplasmic reticulum lectin-like chaperones calnexin and calreticulin via the noncatalytic b' domain of the enzyme, the b' domains of ERp57 and PDI are very different, overview; Homo sapiens [Maattanen 2006]
- the enzyme is involved in diphtheria toxin sensitivity and is required for toxin entry, Chlamydia trachomatis or Chlamydia psittaci, intracellular pathogens of humans, require the enzyme for attachment to mammalian CHO6 cells, host cell invasion is obligatory for survival, growth and pathogenesis, overview; Cricetulus griseus [Conant 2007]
- the enzyme is involved in the oxidative folding of cystine knot defense proteins and in in the biosynthesis of insecticidal cyclotides, overview, the Oldenlandia affinis plant accumulates knotted circular proteins called cyclotides; Oldenlandia affinis [Gruber 2007]
- the enzyme may be significant in the action of triiodothyronine towards the target cells; Bos taurus [Horiuchi 1989]
- the enzyme mediates rapid delivery of NO signalling into human platelets from the S-nitrosothiol compound S-nitrosoglutathione, NO delivery is blocked by inhibition of PDI, overview; Homo sapiens [Bell 2007]
- the enzyme plays a crucial role in folding periplasmatically excreted proteins; Escherichia coli [Banaszak 2004]
- the enzyme plays important roles in the folding of nascent polypeptides and the formation of disulfide bonds in the endoplasmic reticulum, PDIS-1 associates with proglycinin, a precursor of the seed storage protein glycinin, in the cotyledon, seed-dependent aggregation of amyloid beta-peptide (1-40) monomers is inhibited by both PDIS-1 and PDIS-2, both are involved in seed development, overview; Glycine max [Wadahama 2007]
- the organism is completely dependent on PDI activity for growth; Saccharomyces cerevisiae, Saccharomyces cerevisiae trg1/TRG1 [Kimura 2004]
- the oxidoreductase chaperone PDI has an effect on the critical structure-forming step during the oxidative maturation of model disulfide-bond-containing proteins, it inhibits the conformational folding step of oxidative fold maturation and, therefore, has limited overall catalytic efficiency as an oxidoreductase chaperone, impact of rat PDI, null PDI and enzyme domains on the structure-forming step, overview. Detrimental impact of the oxidoreductase activity PDI during conformational folding include peptidyl prolyl isomerase which facilitates cis-trans isomerization of prolines; Rattus norvegicus [Pal 2010]
- the single domain PDI-1 and the class 1 PDI-2 are not essential for the organism; Trypanosoma brucei [Rubotham 2005]
- alkaline protease inhibitor -> ? (folding and rearrangement of alkaline protease inhibitor); Streptomyces sp., Streptomyces sp. NCIM 5127 [Pandhare 2004]
- apolipoprotein B100 -> ? (the enzyme assists in the oxidative folding of apolipoprotein B100); Rattus norvegicus [Wang 2015]
- beta-actin -> ?; Homo sapiens [Soares Moretti 2017, Ali Khan 2014]
- carboxypeptidase Y -> ? (maturation of carboxypeptidase Y); Saccharomyces cerevisiae [Xiao 2004]
- denatured RNase A + GSH -> renatured RNase A + GSSG; Chlamydomonas reinhardtii [Filonova 2013]
- E2A homodimer -> E2A-basic helix-loop-helix protein heterodimer (PDI I and PDI II foster heterodimer formation between E proteins, i.e. basic-loop-helix proteins of the E2A gene products, by a redox mechanism); Homo sapiens [Markus 1999]
- estrogen receptor alpha -> ? (i.e. ERalpha, PDI plays a critical role in estrogen responsiveness by functioning as a molecular chaperone and assisting the receptor in differentially regulating target gene expression, PDI alters estrogen-mediated transactivation, overview, PDI enhances ERalpha-DNA interactions in presence of an oxidizing agent); Homo sapiens [Schultz-Norton 2006]
- glutathione disulfide -> glutathione; Homo sapiens [Neves 2017]
- Insulin-(SS) + GSH -> Insulin-(SH)2 + GSSG; Homo sapiens, Oryctolagus cuniculus, Mus musculus, Leishmania major, Leishmania major MHOM/TN/94/GLC94, Angiostrongylus cantonensis, Mesocricetus auratus [Gulerez 2012, Laurindo 2012, Pescatore 2012, Sobierajska 2014, Ben Khalaf 2012, Liu 2012, Wang 2012]
- Insulin-(SS) + GSH -> Insulin-(SH)2 + GSSG (protein disulfide isomerase supports proinsulin folding as chaperone and isomerase); Homo sapiens [Winter 2011]
- integrin alphaIIbbeta3 -> ?; Homo sapiens [Soares Moretti 2017]
- integrin alphaMb2 -> ?; Homo sapiens [Soares Moretti 2017]
- integrin alphaVb3 -> ?; Homo sapiens [Soares Moretti 2017]
- integrin alphaVbeta3 -> ?; Homo sapiens [Soares Moretti 2017]
- integrin subunit alpha11 -> ? (the enzyme activates integrin subunit alpha11); Homo sapiens [Popielarski 2018]
- integrin subunit beta1 -> ? (the enzyme activates integrin subunit beta1); Homo sapiens [Popielarski 2018]
- NADPH oxidase A -> ?; Botrytis cinerea [Marschall 2017]
- neuronal nitric oxide synthase -> ? (the enzyme catalyzes neuronal nitric oxide synthase dimerization); Mus musculus [Okada 2016]
- protein-(SSG)2n -> protein(SS)n + n(GSSG); Homo sapiens [Freedman 2017]
- Proteins -> ?; Homo sapiens, Rattus norvegicus, Bos taurus, Canis lupus familiaris, Bacteria [Freedman 1989a, Freedman 1989b, Gilbert 1998, Noiva 1994]
- Proteins -> ? (catalysis of native disulfide bond formation); Mammalia [Freedman 1989a]
- Proteins -> ? (catalyzes disulfide cleavage in membrane-bound diphtheria toxin or the membrane-bound conjugate, iodotyramine conjugated with poly(D-Lys) via a 3,3'-dithiobis(propionic acid) spacer); Bos taurus [Mandel 1993]
- Proteins -> ? (enzyme may be involved in the formation of intra-chain and inter-chain disulfide bonds in procollagen); Gallus gallus, Mus musculus, Homo sapiens [Myllylä 1983]
- Proteins -> ? (enzyme may play a physiological role in the catalysis of S-S-bond formation in prolactin); Canis lupus familiaris [Kaderbhai 1985]
- Proteins -> ? (facilitates the formation of disulfides during the folding and processing of membrane and secretory proteins); eukaryota [Noiva 1994]
- Proteins -> ? (facilitates the formation of the correct disulfide bonds within newly synthesized polypeptides); Bos taurus [Elliott 1998]
- Proteins -> ? (implicated in the biosynthesis of secretory proteins); Homo sapiens, Rattus norvegicus, Bos taurus [Freedman 1988, Freedman 1989b]
- Proteins -> ? (involved in cotranslational disulfide bond formation); Rattus norvegicus, Bos taurus [Freedman 1989b]
- Proteins -> ? (involved in the assembly of wheat storage proteins within the endoplasmic reticulum); Triticum aestivum [Shimoni 1995]
- Proteins -> ? (may play a role in retaining prolyl 4-hydroxylase in its native conformation); Gallus gallus [Kivirikko 1987]
- Proteins -> ? (may play a role in the formation of disulfide bonds in extracellular and periplasmic proteins); Escherichia coli, Klebsiella aerogenes, Pseudomonas aeruginosa, Pseudomonas stutzeri, Proteus mirabilis, Methylophilus methylotrophus, Providencia sp. [Barth 1988]
- Proteins -> ? (native, reduced or with wrong disulfide bonds); Homo sapiens, Rattus norvegicus, Bos taurus, Escherichia coli, Klebsiella aerogenes, Pseudomonas aeruginosa, Pseudomonas stutzeri, Proteus mirabilis, Methylophilus methylotrophus, Providencia sp., Triticum aestivum, eukaryota [Freedman 1988, Barth 1988, Lambert 1985, Roden 1982, Freeman 1994, Kivirikko 1987]
- Proteins -> ? (platelet enzyme may play a role in the various haemostatic and tissue remodelling processes in which platelets are involved); Homo sapiens [Chen 1995]
- Proteins -> ? (plays a role in the formation of disulfide bonds during biosynthesis of wheat storage proteins); Triticum aestivum [Roden 1982]
- Proteins -> ? (proposed physiological role as catalyst of formation of native disulfide bonds in nascent and newly synthesized secretory proteins); Rattus norvegicus [Lambert 1985]
- Proteins -> ? (when present in large stoichiometric excess relative to an unfolded protein substrate, the enzyme can exhibit chaperone activity, inhibiting aggregation and increasing the recovery of native protein); Mammalia [Gilbert 1998]
- reduced denatured RNase A + GSH -> reduced renatured RNase A + GSSG; Angiostrongylus cantonensis [Liu 2012]
- reduced ribonuclease A -> denatured ribonuclease A; Triticum aestivum [Kimura 2015]
- reduced RNase -> denatured RNase; Schistosoma japonicum [Cao 2014]
- tissue factor -> ?; Homo sapiens [Soares Moretti 2017]
- tissue factor -> ? (PDI switches tissue factor from coagulation to signaling by targeting the allosteric Cys186-Cys209 disulfide, the tissue factor coagulant function is enhanced by protein-disulfide isomerase independent of oxidoreductase activity, the chaperone activity is sufficient, PDI enhances factor VIIa-dependent substrate factor X activation 5-10fold in the presence of wild-type, oxidized soluble TF but not TF mutants that contain an unpaired Cys186 or Cys209, PDI has no effect on fully active TF on either negatively charged phospholipids or in activating detergent, indicating that PDI selectively acts upon cryptic TF to facilitate ternary complex formation and macromolecular substrate turnover, overview); Homo sapiens [Versteeg 2007]
- transforming growth factor-beta1 -> ?; Homo sapiens [Soares Moretti 2017]
- unfolded RNase -> refolded RNase; Giardia intestinalis [Knodler 1999]

Substrates and products:
- 3,3',5-triiodo-L-thyronine-binding activity; Bos taurus [Horiuchi 1989]
- Cys98 and Cys101 form the reversible disulfide bond in the active site, the enzyme is active in reduced state which is stabilized by hydrogen bond interactions of the active cysteine residues with Thr94 and Thr182; Escherichia coli [Banaszak 2004]
- DsbC and DbsG also possess thioredoxin-like domains, substrate specificity of PDI; Escherichia coli [Wilkinson 2004]
- ERp27 is non-catalytic and interacts with ERp57, ERp57 binds ERp27 by the Asp-Glu-Trp-Asp sequence in domain 2, reduced binding to R280A mutant ERp57, overview, it binds DELTA-somatostatin, the standard test peptide for protein disulfide isomerase-substrate binding, at its second domain, a significant conformational change in the b'-like domain of ERp27 occurs upon substrate binding, overview; Homo sapiens [Alanen 2006]
- ERp57 interacts with the lectin chaperone calnexin, binding structure, and active site structure, overview; Homo sapiens [Kozlov 2006]
- ERp72 substrate specificity of ERp72, overview. Ep72 does not interact with calnexin; Rattus norvegicus [Kozlov 2009]
- Eug1p, Mpd1p, Mpd2p, and Eps1p partially compensate for PDI, substrate specificity of PDI; Saccharomyces cerevisiae [Wilkinson 2004]
- PDI also functions as a dehydroascorbate reductase and a molecular chaperone besides its disulfide-isomerizing function; Humicola insolens [Nohara 2007]
- PDI behaves mainly as an oxidase/isomerase and exhibits chaperone-like activity; Entamoeba histolytica [Ramos 2011]
- PDI catalyzes the isomerization of disulfide bonds on misfolded proteins; Bos taurus [Fernandes 2011]
- PDI directly interacts with calreticulin; Homo sapiens [Haefliger 2011]
- PDI enhances factor X activation by factor VIIa soluble tissue factor in a dose-dependent manner. The inclusion of annexin V or detergent abolishes the stimulation effect. The presence of 25 nM bovine PDI lowers the apparent Km of factor VIIa for factor X from far above 0.01 mM to 0.001-0.002 mM; Bos taurus [Persson 2008]
- PDI first recognizes the C-terminal domain of Mnl1p containing Asp607, Glu627, and Trp636 , PDI forms an intermolecular disulfide bond with C5 or C6 of Mnl1p. PDI introduces a disulfide bond between C1 and C3 in the MHDof Mnl1p, the disulfide bond between C1 and C3 in turn stabilizes association of PDI with Mnl1p, and the intermolecular disulfide bond between PDI and C5 or C6 of Mnl1p is partially reduced,whereas maintaining association of PDI and Mnl1p; Saccharomyces cerevisiae [Sakoh-Nakatogawa 2009]
- PDI forms mixed disulfides in substrate molecules, substrates are Ero1alpha, clusterin, or PTX3, analysis of PDI substrate specificity, comparison to other members of the protein disulfide isomerase family of oxidoreductases, overview; Homo sapiens [Jessop 2009]
- PDI has dehydroascorbate reductase activity; Rattus norvegicus [Nardai 2001]
- PDI has the ability to catalyze dithiol-disulfide exchange reactions, chaperone activity and propensity to form subunits of multi-enzyme complexes, overview; Escherichia coli [Gruber 2006]
- PDI interacts with the cyclotide precursor protein Oak1, PDi is a functional oxidoreductase and exhibits both protein disulfide isomerase and chaperone activity, properties of disulfide species, overview; Oldenlandia affinis [Gruber 2007]
- PDI is a better thiol oxidant than a disulfide protein reductant; Bos taurus [Bellisola 2004]
- PDI is able to renature reduced-denatured bovine pancreas RNase A. Plasma transglutaminase-coagulation factor XIII, FXIII, a plasmatic pro-transglutaminase, also shows PDI activity with reduced-denatured RNase, its PDI activity is located on the A subunit. Both FXIII and tissue transglutaminase exhibit PDI activity sdespite the fact that they lack either the essential amino acid sequence, Cys-X-X-Cys, for PDI activity or its related sequences, Cys-Leu-His-Ser or Cys-Ile-His-Ser, which have been reported to impart such activity, overview; Bos taurus [Lahav 2009]
- PDI oxidizes pairs of cysteines to form disulfide bonds and can also shuffle incorrect disulfides into their correct pairings, function and mechanism of PDI, PDI has the ability to catalyze dithiol-disulfide exchange reactions, chaperone activity and propensity to form subunits of multi-enzyme complexes, overview; Chlamydomonas reinhardtii, Arabidopsis thaliana, Homo sapiens, Saccharomyces cerevisiae [Gruber 2006]
- PDIL2-3 activity is dispensable in the oxidative folding of alpha-globulin; Oryza sativa [Onda 2011]
- PDILT forms intermolecular disulfide bonds, but shows no intramolecular disulfide bonds; Mus musculus [van Lith 2005]
- PDIS-1 and PDIS-2 show both an oxidative refolding activity of denatured ribonuclease A and a chaperone activity, PDIS-1 and PDIS-2 both possess a putative N-terminal secretory signal sequence and two tandem thioredoxin-like motifs, with a CGHC active site; Glycine max [Wadahama 2007]
- RB60 binds to RB47 and modulates its activity via redox and phosphorylation events, RB60 attacks the disulfide bond Cys143-Cys259 of RB47, the redox states of the protein redox partners are coupled, overview, recombinant His-tagged RB47 expressed in Escherichia coli; Chlamydomonas reinhardtii [Alergand 2006]
- a cysteine residue in the thioredoxin-like domain of AGR2 forms mixed disulfide bonds with MUC2, mutational analysis of the AGR2-MUC2 interaction, overview; Mus musculus [Park 2009]
- all 5 domains of PDI are required for full catalytic activity; Saccharomyces cerevisiae [Tian 2006]
- enzyme converts initiator protein tissue factor cysteine residues from glutathionylated to disulfide state; Mus musculus [Reinhardt 2008]
- formation of active RNase from rRNase and sRNase in the presence of PDIp. The pancreas-specific PDI homolog PDIp can function independently as a chaperone in vitro and in vivo; Homo sapiens [Fu 2010]
- in vivo, protein disulfide isomerase is present in two semi-oxidized forms in which either the first active site in the a domain or the second active site in the a' domain is oxidized. In HEK-293 cells, about 50% of enzyme is fully reduced, in 18% a domain is oxidized, a' reduced, in 15%, the a domain is reduced, a' oxidized, and 16% of enzyme are fully oxidized; Homo sapiens [Appenzeller-Herzog 2008]
- isoform PDI-A shows no activity with insulin, NADPH thioredoxin reductase , NADP malate dehydrogenase, peroxiredoxin, or RNase A; Populus trichocarpa x Populus deltoides [Selles 2017]
- isomerase activity is assayed using the insulin/glutathione coupled assay; Homo sapiens [Kimura 2004]
- kinetic cycle of DsbB, thew enzyme uses a tightly bound ubiquinone cofactor, which becomes oxidized to hydroquinone and is regenerated by the electron transport chain and O2, overview; Escherichia coli [Tapley 2007]
- non-active site cysteines form a disulfide bridges which destabilizes the N-terminal active site disulfide rendering it a 18fold better oxidant by this way; Saccharomyces cerevisiae [Wilkinson 2005]
- oxidative refolding of redRNaseA by disulfide isomerization activity, suppression of the thermal aggregation of alcohol dehydrogenase by chaperone activity, binding activity of 3,3',5-triiodo-L-thyronine in GH3 cells; Rattus norvegicus [Okada 2009]

References:
[Freedman 1988] Freedman, R.B.; Hawkins, H.C.; Murant, S.J.; Reid, L. Protein disulphide-isomerase: a homologue of thioredixin implicated in the biosynthesis of secretory proteins (1988), Biochem. Soc. Trans., 16, 96-99.
[Barth 1988] Barth, P.T.; Bust, C.; Hawkins, H.C.; Freedman, R.B. Protein disulphide-isomerase activity in bacterial osmotic shock preparations (1988), Biochem. Soc. Trans., 16, 57.
[Lambert 1985] Lambert, N.; Freedman, R.B. The latency of rat liver microsomal protein disulphide-isomerase (1985), Biochem. J., 228, 635-645.
[Roden 1982] Roden, L.T.; Miflin, B.J.; Freedman, R.B. Protein disulphide-isomerase is located in the endoplasmic reticulum of developing wheat endosperm (1982), FEBS Lett., 138, 121-124.
[Freedman 1989a] Freedman, R.B. Protein disulfide isomerase: multiple roles in the modification of nascent secretory proteins (1989), Cell, 57, 1069-1072.
[Chen 1995] Chen, K.; Detwiler, T.C.; Essex, D.W. Characterization of protein disulfide isomerase released from activated platelets (1995), Br. J. Haematol., 90, 425-431.
[Shimoni 1995] Shimoni, Y.; Zhu, X.; Levanony, H.; Segal, G.; Galili, G. Purification, characterization, and intracellular localization of glycosylated protein disulfide isomerase from wheat grains (1995), Plant Physiol., 108, 327-335.
[Freedman 1989b] Freedman, R.B.; Bulleid, N.J.; Hawkins, H.C.; Paver, J.L. Role of protein disulphide-isomerase in the expression of native proteins (1989), Biochem. Soc. Symp., 55, 167-192.
[Myllylä 1983] Myllylä, R.; Koivu, J.; Pihlajaniemi, T.; Kivirikko, K.I. Protein disulphide-isomerase activity in various cells synthesizing collagen (1983), Eur. J. Biochem., 134, 7-11.
[Gilbert 1998] Gilbert, H.F. Protein disulfide isomerase (1998), Methods Enzymol., 290, 26-50.
[Kaderbhai 1985] Kaderbhai, M.A.; Austen, B.M. Studies on the formation of intrachain disulphide bonds in newly biosynthesised bovine prolactin (1985), Eur. J. Biochem., 153, 167-178.
[Mandel 1993] Mandel, R.; Ryser, H.J.P.; Ghani, F.; Wu, M.; Peak, D. Inhibition of a reductive function of the plasma membrane by bacitracin and antibodies against protein disulfide-isomerase (1993), Proc. Natl. Acad. Sci. USA, 90, 4112-4116.
[Elliott 1998] Elliott, J.G.; Oliver, J.D.; Volkmer, J.; Zimmermann, R.; High.S. In vitro characterisation of the interaction between newly synthesised proteins and a pancreatic isoform of protein disulphide isomerase (1998), Eur. J. Biochem., 252, 372-377.
[Horiuchi 1989] Horiuchi, R.; Yamauchi, K.; Hayashi, H.; Koya, S.; Takeuchi, Y.; Kato, K.; Kobayashi, M.; Takikawa, H. Purification and characterization of 55-kDa protein with 3,5,3'-triiodo-L-thyronine-binding activity and protein disulfide-isomerase activity from beef liver membrane (1989), Eur. J. Biochem., 183, 529-538.
[Noiva 1994] Noiva, R. Enzymatic catalysis of disulfide formation (1994), Protein Expr. Purif., 5, 1-13.
[Freeman 1994] Freeman, R.B.; Hirst, T.R.; Tuite, M.F. Protein disulphide isomerase: building bridges in protein folding (1994), Trends Biochem. Sci., 19, 331-336.
[Kivirikko 1987] Kivirikko, K.I.; Myllylä, R. Recent developments in posttranslational modification: intracellular processing (1987), Methods Enzymol., 144, 96-114.
[Markus 1999] Markus, M.; Benezra, R. Two isoforms of protein disulfide isomerase alter the dimerization status of E2A proteins by a redox mechanism (1999), J. Biol. Chem., 274, 1040-1049.
[Knodler 1999] Knodler, L.A.; Noiva, R.; Mehta, K.; McCaffery, J.M.; Aley, S.B.; Svard, S.G.; Nystul, T.G.; Reiner, D.S.; Silberman, J.D.; Gillin, F.D. Novel protein-disulfide isomerases from the early-diverging protist Giardia lamblia (1999), J. Biol. Chem., 274, 29805-29811.
[Nardai 2001] Nardai, G.; Braun, L.; Csala, M.; Mile, V.; Csermely, P.; Benedetti, A.; Mandl, J.; Banhegyi, G. Protein-disulfide isomerase- and protein thiol-dependent dehydroascorbate reduction and ascorbate accumulation in the lumen of the endoplasmic reticulum (2001), J. Biol. Chem., 276, 8825-8828.
[Banaszak 2004] Banaszak, K.; Mechin, I.; Frost, G.; Rypniewski, W. Structure of the reduced disulfide-bond isomerase DsbC from Escherichia coli (2004), Acta Crystallogr. Sect. D, 60, 1747-1752.
[Kimura 2004] Kimura, T.; Hosoda, Y.; Kitamura, Y.; Nakamura, H.; Horibe, T.; Kikuchi, M. Functional differences between human and yeast protein disulfide isomerase family proteins (2004), Biochem. Biophys. Res. Commun., 320, 359-365.
[Bellisola 2004] Bellisola, G.; Fracasso, G.; Ippoliti, R.; Menestrina, G.; Rosen, A.; Solda, S.; Udali, S.; Tomazzolli, R.; Tridente, G.; Colombatti, M. Reductive activation of ricin and ricin A-chain immunotoxins by protein disulfide isomerase and thioredoxin reductase (2004), Biochem. Pharmacol., 67, 1721-1731.
[Wilkinson 2004] Wilkinson, B.; Gilbert, H.F. Protein disulfide isomerase (2004), Biochim. Biophys. Acta, 1699, 35-44.
[Tian 2006] Tian, G.; Xiang, S.; Noiva, R.; Lennarz, W.J.; Schindelin, H. The crystal structure of yeast protein disulfide isomerase suggests cooperativity between its active sites (2006), Cell, 124, 61-73.
[Xiao 2004] Xiao, R.; Wilkinson, B.; Solovyov, A.; Winther, J.R.; Holmgren, A.; Lundstrom-Ljung, J.; Gilbert, H.F. The contributions of protein disulfide isomerase and its homologues to oxidative protein folding in the yeast endoplasmic reticulum (2004), J. Biol. Chem., 279, 49780-49786.
[Rubotham 2005] Rubotham, J.; Woods, K.; Garcia-Salcedo, J.A.; Pays, E.; Nolan, D.P. Characterization of two protein disulfide isomerases from the endocytic pathway of bloodstream forms of Trypanosoma brucei (2005), J. Biol. Chem., 280, 10410-10418.
[Wilkinson 2005] Wilkinson, B.; Xiao, R.; Gilbert, H.F. A structural disulfide of yeast protein-disulfide isomerase destabilizes the active site disulfide of the N-terminal thioredoxin domain (2005), J. Biol. Chem., 280, 11483-11487.
[van Lith 2005] van Lith, M.; Hartigan, N.; Hatch, J.; Benham, A.M. PDILT, a divergent testis-specific protein disulfide isomerase with a non-classical SXXC motif that engages in disulfide-dependent interactions in the endoplasmic reticulum (2005), J. Biol. Chem., 280, 1376-1383.
[Pandhare 2004] Pandhare, J.; Deshpande, V. Both chaperone and isomerase functions of protein disulfide isomerase are essential for acceleration of the oxidative refolding and reactivation of dimeric alkaline protease inhibitor (2004), Protein Sci., 13, 2493-2501.
[Maattanen 2006] Maattanen, P.; Kozlov, G.; Gehring, K.; Thomas, D.Y. ERp57 and PDI: multifunctional protein disulfide isomerases with similar domain architectures but differing substrate-partner associations (2006), Biochem. Cell Biol., 84, 881-889.
[Bell 2007] Bell, S.E.; Shah, C.M.; Gordge, M.P. Protein disulfide-isomerase mediates delivery of nitric oxide redox derivatives into platelets (2007), Biochem. J., 403, 283-288.
[Conant 2007] Conant, C.G.; Stephens, R.S. Chlamydia attachment to mammalian cells requires protein disulfide isomerase (2007), Cell. Microbiol., 9, 222-232.
[Wadahama 2007] Wadahama, H.; Kamauchi, S.; Ishimoto, M.; Kawada, T.; Urade, R. Protein disulfide isomerase family proteins involved in soybean protein biogenesis (2007), FEBS J., 274, 687-703.
[Mahajan 2006] Mahajan, B.; Noiva, R.; Yadava, A.; Zheng, H.; Majam, V.; Mohan, K.V.; Moch, J.K.; Haynes, J.D.; Nakhasi, H.; Kumar, S. Protein disulfide isomerase assisted protein folding in malaria parasites (2006), Int. J. Parasitol., 36, 1037-1048.
[Alanen 2006] Alanen, H.I.; Williamson, R.A.; Howard, M.J.; Hatahet, F.S.; Salo, K.E.; Kauppila, A.; Kellokumpu, S.; Ruddock, L.W. ERp27, a new non-catalytic endoplasmic reticulum-located human protein disulfide isomerase family member, interacts with ERp57 (2006), J. Biol. Chem., 281, 33727-33738.
[Tapley 2007] Tapley, T.L.; Eichner, T.; Gleiter, S.; Ballou, D.P.; Bardwell, J.C. Kinetic characterization of the disulfide bond-forming enzyme DsbB (2007), J. Biol. Chem., 282, 10263-10271.
[Gruber 2007] Gruber, C.W.; Cemazar, M.; Clark, R.J.; Horibe, T.; Renda, R.F.; Anderson, M.A.; Craik, D.J. A novel plant protein-disulfide isomerase involved in the oxidative folding of cystine knot defense proteins (2007), J. Biol. Chem., 282, 20435-20446.
[Versteeg 2007] Versteeg, H.H.; Ruf, W. Tissue factor coagulant function is enhanced by protein-disulfide isomerase independent of oxidoreductase activity (2007), J. Biol. Chem., 282, 25416-25424.
[Nohara 2007] Nohara, D.; Hizikata, H.; Asami, O. Enhancement of the activity of renatured lysozyme by protein disulfide isomerase (2007), J. Biosci. Bioeng., 104, 235-237.
[Schultz-Norton 2006] Schultz-Norton, J.R.; McDonald, W.H.; Yates, J.R.; Nardulli, A.M. Protein disulfide isomerase serves as a molecular chaperone to maintain estrogen receptor alpha structure and function (2006), Mol. Endocrinol., 20, 1982-1995.
[Shimada 2007] Shimada, H.; Mochizuki, M.; Ogura, K.; Froehlich, J.E.; Osteryoung, K.W.; Shirano, Y.; Shibata, D.; Masuda, S.; Mori, K.; Takamiya, K. Arabidopsis cotyledon-specific chloroplast biogenesis factor CYO1 is a protein disulfide isomerase (2007), Plant Cell, 19, 3157-3169.
[Alergand 2006] Alergand, T.; Peled-Zehavi, H.; Katz, Y.; Danon, A. The chloroplast protein disulfide isomerase RB60 reacts with a regulatory disulfide of the RNA-binding protein RB47 (2006), Plant Cell Physiol., 47, 540-548.
[Kozlov 2006] Kozlov, G.; Maattanen, P.; Schrag, J.D.; Pollock, S.; Cygler, M.; Nagar, B.; Thomas, D.Y.; Gehring, K. Crystal structure of the bb domains of the protein disulfide isomerase ERp57 (2006), Structure, 14, 1331-1339.
[Gruber 2006] Gruber, C.W.; Cemazar, M.; Heras, B.; Martin, J.L.; Craik, D.J. Protein disulfide isomerase: the structure of oxidative folding (2006), Trends Biochem. Sci., 31, 455-464.
[Appenzeller-Herzog 2008] Appenzeller-Herzog, C.; Ellgaard, L. In vivo reduction-oxidation state of protein disulfide isomerase: the two active sites independently occur in the reduced and oxidized forms (2008), Antioxid. Redox Signal., 10, 55-64.
[Reinhardt 2008] Reinhardt, C.; von Bruehl, M.L.; Manukyan, D.; Grahl, L.; Lorenz, M.; Altmann, B.; Dlugai, S.; Hess, S.; Konrad, I.; Orschiedt, L.; Mackman, N.; Ruddock, L.; Massberg, S.; Engelmann, B. Protein disulfide isomerase acts as an injury response signal that enhances fibrin generation via tissue factor activation (2008), J. Clin. Invest., 118, 1110-1122.
[Persson 2008] Persson, E. Protein disulfide isomerase has no stimulatory chaperone effect on factor X activation by factor VIIa-soluble tissue factor (2008), Thromb. Res., 123, 171-176.
[Fu 2010] Fu, X.M.; Zhu, B.T. Human pancreas-specific protein disulfide isomerase (PDIp) can function as a chaperone independently of its enzymatic activity by forming stable complexes with denatured substrate proteins (2010), Biochem. J., 429, 157-169.
[Pal 2010] Pal, R.; Gonzalez, V.; Narayan, M. Reshuffling activity of protein disulfide isomerase reduces refolding yield in the structure-forming step of the oxidative protein folding reaction (2010), Chem. Lett., 39, 263-265.
[Okada 2009] Okada, K.; Hashimoto, S.; Funae, Y.; Imaoka, S. Hydroxylated polychlorinated biphenyls (PCBs) interact with protein disulfide isomerase and inhibit its activity (2009), Chem. Res. Toxicol., 22, 899-904.
[Sakoh-Nakatogawa 2009] Sakoh-Nakatogawa, M.; Nishikawa, S.; Endo, T. Roles of protein-disulfide isomerase-mediated disulfide bond formation of yeast Mnl1p in endoplasmic reticulum-associated degradation (2009), J. Biol. Chem., 284, 11815-11825.
[Jessop 2009] Jessop, C.E.; Watkins, R.H.; Simmons, J.J.; Tasab, M.; Bulleid, N.J. Protein disulphide isomerase family members show distinct substrate specificity: P5 is targeted to BiP client proteins (2009), J. Cell Sci., 122, 4287-4295.
[Abromaitis 2009] Abromaitis, S.; Stephens, R.S. Attachment and entry of Chlamydia have distinct requirements for host protein disulfide isomerase (2009), PLoS Pathog., 5, e1000357.
[Park 2009] Park, S.W.; Zhen, G.; Verhaeghe, C.; Nakagami, Y.; Nguyenvu, L.T.; Barczak, A.J.; Killeen, N.; Erle, D.J. The protein disulfide isomerase AGR2 is essential for production of intestinal mucus (2009), Proc. Natl. Acad. Sci. USA, 106, 6950-6955.
[Kozlov 2009] Kozlov, G.; Maeaettaenen, P.; Schrag, J.D.; Hura, G.L.; Gabrielli, L.; Cygler, M.; Thomas, D.Y.; Gehring, K. Structure of the noncatalytic domains and global fold of the protein disulfide isomerase ERp72 (2009), Structure, 17, 651-659.
[Lahav 2009] Lahav, J.; Karniel, E.; Bagoly, Z.; Sheptovitsky, V.; Dardik, R.; Inbal, A. Coagulation factor XIII serves as protein disulfide isomerase (2009), Thromb. Haemost., 101, 840-844.
[Fernandes 2011] Fernandes, M.M.; Gomes, A.C.; Vasconcelos, A.; Munteanu, F.D.; Tzanov, T.; Goncalves, M.S.; End, N.; Schoening, K.U.; Guebitz, G.M.; Cavaco-Paulo, A. Protein disulphide isomerase-assisted functionalization of keratin-based matrices (2011), Appl. Microbiol. Biotechnol., 90, 1311-1321.
[Haefliger 2011] Haefliger, S.; Klebig, C.; Schaubitzer, K.; Schardt, J.; Timchenko, N.; Mueller, B.U.; Pabst, T. Protein disulfide isomerase blocks CEBPA translation and is up-regulated during the unfolded protein response in AML (2011), Blood, 117, 5931-5940.
[Ramos 2011] Ramos, M.A.; Mares, R.E.; Magana, P.D.; Rivas, I.D.; Melendez-Lopez, S.G. Entamoeba histolytica: biochemical characterization of a protein disulfide isomerase (2011), Exp. Parasitol., 128, 76-81.
[Onda 2011] Onda, Y.; Nagamine, A.; Sakurai, M.; Kumamaru, T.; Ogawa, M.; Kawagoe, Y. Distinct roles of protein disulfide isomerase and P5 sulfhydryl oxidoreductases in multiple pathways for oxidation of structurally diverse storage proteins in rice (2011), Plant Cell, 23, 210-223.
[Gulerez 2012] Gulerez, I.E.; Kozlov, G.; Rosenauer, A.; Gehring, K. Structure of the third catalytic domain of the protein disulfide isomerase ERp46 (2012), Acta Crystallogr. Sect. F, 68, 378-381.
[Fu 2011] Fu, X.; Wang, P.; Zhu, B. Characterization of the estradiol-binding site structure of human pancreas-specific protein disulfide isomerase: Indispensable role of the hydrogen bond between His278 and the estradiol 3-hydroxyl group (2011), Biochemistry, 50, 106-115.
[Laurindo 2012] Laurindo, F.R.; Pescatore, L.A.; Fernandes, D.d.e..C. Protein disulfide isomerase in redox cell signaling and homeostasis (2012), Free Radic. Biol. Med., 52, 1954-1969.
[Pescatore 2012] Pescatore, L.A.; Bonatto, D.; Forti, F.L.; Sadok, A.; Kovacic, H.; Laurindo, F.R. Protein disulfide isomerase is required for platelet-derived growth factor-induced vascular smooth muscle cell migration, Nox1 NADPH oxidase expression, and RhoGTPase activation (2012), J. Biol. Chem., 287, 29290-29300.
[Sobierajska 2014] Sobierajska, K.; Skurzynski, S.; Stasiak, M.; Kryczka, J.; Cierniewski, C.S.; Swiatkowska, M. Protein disulfide isomerase directly interacts with beta-actin Cys374 and regulates cytoskeleton reorganization (2014), J. Biol. Chem., 289, 5758-5773.
[Filonova 2013] Filonova, A.; Haemsch, P.; Gebauer, C.; Weisheit, W.; Wagner, V. Protein disulfide isomerase 2 of Chlamydomonas reinhardtii is involved in circadian rhythm regulation (2013), Mol. Plant, 6, 1503-1517.
[Ben Khalaf 2012] Ben Khalaf, N.; De Muylder, G.; Louzir, H.; McKerrow, J.; Chenik, M. Leishmania major protein disulfide isomerase as a drug target: enzymatic and functional characterization (2012), Parasitol. Res., 110, 1911-1917.
[Liu 2012] Liu, Q.; Yang, X.; Zhang, M.; Wang, L.; Liu, J.; Chen, J.; He, A.; Li, Z.; Wu, Z.; Zhan, X. Molecular characterization and immunolocalization of a protein disulfide isomerase from Angiostrongylus cantonensis (2012), Parasitol. Res., 110, 2501-2507.
[Wang 2012] Wang, S.B.; Shi, Q.; Xu, Y.; Xie, W.L.; Zhang, J.; Tian, C.; Guo, Y.; Wang, K.; Zhang, B.Y.; Chen, C.; Gao, C.; Dong, X.P. Protein disulfide isomerase regulates endoplasmic reticulum stress and the apoptotic process during prion infection and PrP mutant-induced cytotoxicity (2012), PLoS ONE, 7, e38221.
[Winter 2011] Winter, J.; Gleiter, S.; Klappa, P.; Lilie, H. Protein disulfide isomerase isomerizes non-native disulfide bonds in human proinsulin independent of its peptide-binding activity (2011), Protein Sci., 20, 588-596.
[Soares Moretti 2017] Soares Moretti, A.I.; Martins Laurindo, F.R. Protein disulfide isomerases Redox connections in and out of the endoplasmic reticulum (2017), Arch. Biochem. Biophys., 617, 106-119 .
[Okada 2016] Okada, K.; Fukui, M.; Zhu, B.T. Protein disulfide isomerase mediates glutathione depletion-induced cytotoxicity (2016), Biochem. Biophys. Res. Commun., 477, 495-502 .
[Popielarski 2018] Popielarski, M.; Ponamarczuk, H.; Stasiak, M.; Michalec, L.; Bednarek, R.; Studzian, M.; Pulaski, L.; Swiatkowska, M. The role of protein disulfide isomerase and thiol bonds modifications in activation of integrin subunit alpha11 (2018), Biochem. Biophys. Res. Commun., 495, 1635-1641 .
[Freedman 2017] Freedman, R.B.; Desmond, J.L.; Byrne, L.J.; Heal, J.W.; Howard, M.J.; Sanghera, N.; Walker, K.L.; Wallis, A.K.; Wells, S.A.; Williamson, R.A.; Roemer, R.A. Something in the way she moves The functional significance of flexibility in the multiple roles of protein disulfide isomerase (PDI) (2017), Biochim. Biophys. Acta, 1865, 1383-1394 .
[Kimura 2015] Kimura, S.; Higashino, Y.; Kitao, Y.; Masuda, T.; Urade, R. Expression and characterization of protein disulfide isomerase family proteins in bread wheat (2015), BMC Plant Biol., 15, 73 .
[Cao 2014] Cao, X.; Hong, Y.; Zhang, M.; Han, Y.; Wu, M.; Wang, X.; Guo, X.; Li, C.; Lu, K.; Li, H.; Fu, Z.; Lin, J. Cloning, expression and characterization of protein disulfide isomerase of Schistosoma japonicum (2014), Exp. Parasitol., 146, 43-51 .
[Ali Khan 2014] Ali Khan, H.; Mutus, B. Protein disulfide isomerase a multifunctional protein with multiple physiological roles (2014), Front. Chem., 2, 70 .
[Marschall 2017] Marschall, R.; Tudzynski, P. The protein disulfide isomerase of Botrytis cinerea an ER protein involved in protein folding and redox homeostasis influences NADPH oxidase signaling processes (2017), Front. Microbiol., 8, 960 .
[Wang 2015] Wang, S.; Park, S.; Kodali, V.K.; Han, J.; Yip, T.; Chen, Z.; Davidson, N.O.; Kaufman, R.J. Identification of protein disulfide isomerase 1 as a key isomerase for disulfide bond formation in apolipoprotein B100 (2015), Mol. Biol. Cell, 26, 594-604 .
[Selles 2017] Selles, B.; Zannini, F.; Couturier, J.; Jacquot, J.P.; Rouhier, N. Atypical protein disulfide isomerases (PDI) Comparison of the molecular and catalytic properties of poplar PDI-A and PDI-M with PDI-L1A (2017), PLoS ONE, 12, e0174753 .
[Neves 2017] Neves, R.P.P.; Fernandes, P.A.; Ramos, M.J. Mechanistic insights on the reduction of glutathione disulfide by protein disulfide isomerase (2017), Proc. Natl. Acad. Sci. USA, 114, E4724-E4733 .